Organism: Escherichia coli K-12 MG1655
EC: 5.4.2.-
General function: Involved in catalytic activity
Specific function: 2-phospho-D-glycerate = 3-phospho-D-glycerate

Reactions:
2-Phospho-D-glyceric acid => 3-Phospho-D-glycerate (R01518; PMID 22102590)
2-Phospho-D-glyceric acid <=> 3-Phosphoglycerate (PMID 21988831)

Metabolites:
2-Phospho-D-glyceric acid; 3-Phospho-D-glycerate; 3-Phosphoglycerate

Gene Ontology:
Function: catalytic activity
Process: metabolic process

References:
PMID 9278503, PMID 7610040, PMID 16738553, PMID 8449900

Protein: Probable phosphoglycerate mutase gpmB (gpmB, b4395, UniProt P0A7A2); also called PGAM, Phosphoglyceromutase